OA-6129 B2
KEGG compound C17374

Properties:
* Formula: C20H31N3O8S
* Exact mass: 473.1832
* Mol weight: 473.54

Reactions:
* OA-6129 A + 2-Oxoglutarate + Oxygen <=> OA-6129 B2 + Succinate + CO2 (R10735, EC 1.14.20.-)
* OA-6129 B2 <=> OA-6129 B1 (R10750)

Pathways:
* Carbapenem biosynthesis (map00332)
* Biosynthesis of secondary metabolites (map01110)

Cross-references:
* CAS: 82475-10-3
* PubChem: 96023727
* ChEBI: 81041
* KNApSAcK: C00018451
* J-GLOBAL: J2.806.287G
